Pathway figure: WWOX/WOX1 and signaling networks
Paper: Role of WWOX and NF-κB in lung cancer progression. Szu-Jung Chen, et al. Transl Respir Med. 2013;1:15. PMC4715152, F3
Possible Homo sapiens genes, matched automatically to the figure's text: HGF, HYAL2, WWOX, ERBB4, RUNX2

Caption: WWOX/WOX1 and signaling networks. (A) A schematic structure of WWOX/WOX1 (414 amino acids; molecular size 46 kDa) is shown. Two N-terminal WW domains are encoded by exon 1–4 of the WWOX gene, and the ADH/SDR domain by exon 4–8. There is a NLS (nuclear localization signal) between the two WW domains, and a NSYK motif in the ADH/SDR domain. The C-terminal tail D3 domain possesses an apoptotic function. The conserved phosphorylation sites are indicated [–]. (B) WWOX interacts with binding proteins via PPXY motifs. Protein of these categories are p73, activator protein 2γ (AP-2γ), ErbB4, ezrin, small integral membrane protein of the lysosome/late endosome (SIMPLE), c-Jun [–]. WWOX is involved in the Wnt/β-catenin pathway and the HGF (hepatocyte growth factor)/MET pathway. WWOX acts synergistically with p53 to mediate apoptosis, and that JNK and Zfra block the effect. Complement C1q induces an unconventional apoptosis of prostate cancer cells [, , ]. WWOX prevents neurodegeneration by inhibiting Tau hyperphosphorylation caused by ERK and GSK-3β [, , ]. Hyaluronidase Hyal-2 acts as a receptor for TGF-β1. During signaling, WWOX is activated and binds Smad4 and the protein complex is accumulated in the nucleus, which may lead to cell survival or death [, , ].
